Malonyl-CoA biosynthesis in Rhodopseudomonas palustris (strain BisB5)

Class: Lipid metabolism

Sub-pathway: malonyl-CoA from acetyl-CoA
Step 1 of 1: Acetyl-coenzyme A carboxylase carboxyl transferase subunit beta, gene accD (RPD_0199), UniProt Q13EQ0, EC 2.1.3.15
  N(6)-carboxybiotinyl-L-lysyl-[protein] + acetyl-CoA = N(6)-biotinyl-L-lysyl-[protein] + malonyl-CoA [RHEA:54728]
  Location: Cytoplasm
  Function: Component of the acetyl coenzyme A carboxylase (ACC) complex. Biotin carboxylase (BC) catalyzes the carboxylation of biotin on its carrier protein (BCCP) and then the CO(2) group is transferred by the transcarboxylase to acetyl-CoA to form malonyl-CoA.
  Evidence for the pathway: by sequence model
